Ortholog: signal peptide, CUB and EGF-like domain-containing protein 1/3
KEGG ortholog K24468
Symbol: SCUBE1_3

Diseases
* Syndromic disorder with short stature (H02481)

Functional classification
* KEGG Orthology (KO) > Brite Hierarchies > Protein families: signaling and cellular processes > Domain-containing proteins not elsewhere classified
* Domain-containing proteins not elsewhere classified > EGF-like domain-containing proteins > hEGF / cEGF domain-containing proteins

Genes in model organisms
* Homo sapiens (human): SCUBE3, SCUBE1
* Mus musculus (house mouse): Scube3, Scube1
* Rattus norvegicus (rat): Scube3, Scube1
* Danio rerio (zebrafish): scube3, scube1

References
* Yang RB et al. Identification of a novel family of cell-surface proteins expressed in human vascular endothelium. J Biol Chem 277:46364-73 (2002) PMID:12270931
* Wu BT et al. A novel secreted, cell-surface glycoprotein containing multiple epidermal growth factor-like repeats and one CUB domain is highly expressed in primary osteoblasts and bones. J Biol Chem 279:37485-90 (2004) PMID:15234972
